Drug: Farglitazar (USAN/INN)
KEGG drug D04132

Properties
  Formula: C34H30N2O5
  Exact mass: 546.2155
  Mol weight: 546.61

Efficacy
  Antidiabetic, Peroxisome proliferator-activated receptor (PPAR) gamma agonist

Targets
  NR1C3 (PPARG)

Pathways of the targets
  PPAR signaling pathway (hsa03320)
  AMPK signaling pathway (hsa04152)

Class
  Antidiabetic agent
  DG01685  Insulin sensitizer
  DG01795  PPAR gamma agonist
  DG01732  Non-thiazolidinedione type PPAR agonist

Classification
  Drug groups > Antidiabetic agent > DG01685  Insulin sensitizer > DG01795  PPAR gamma agonist > DG01732  Non-thiazolidinedione type PPAR agonist
  Target-based classification of drugs > Nuclear receptors > Thyroid hormone like receptors > Peroxisome proliferator-activated receptor (PPAR) > NR1C3 (PPARG)

Comment
  Treatment of type II diabetes (insulin action enhancer)

Cross-references
  CAS: 196808-45-4
  PubChem: 47206079
  PDB-CCD: 570[PDBj]
  LigandBox: D04132
